# (2E,6E)-farnesol:oxygen oxidoreductase
KEGG reaction R11381

## Equation
(2E,6E)-Farnesol + Oxygen <=> 2-trans,6-trans-Farnesal + Hydrogen peroxide

## Compounds
Oxygen (C00007, O2)
Hydrogen peroxide (C00027, H2O2)
(2E,6E)-Farnesol (C01126, C15H26O)
2-trans,6-trans-Farnesal (C03461, C15H24O)

## Substrate-product pairs
(2E,6E)-Farnesol / 2-trans,6-trans-Farnesal (RC00649)

## Pathways
Insect hormone biosynthesis (map00981)

## Enzymes
(EC 1.1.3.-)

## Comment
farnesol oxidase
